Organism: Bacillus subtilis 168
Source: SubtiWiki

Genes in order:
1. ykzT (BSU_14009): unknown
2. patA (BSU_14000): aminotransferase

Operon: ykzT to patA operon
